RHEA:33671: an N-(2,3-dihydroxyhexacosanoyl)-(4R)-hydroxysphinganine + 2 Fe(III)-[cytochrome b5] + H2O = N-(2-hydroxyhexacosanyl)-(4R)-hydroxysphinganine + 2 Fe(II)-[cytochrome b5] + O2 + 2 H(+)

Participants:
- an N-(2,3-dihydroxyhexacosanoyl)-(4R)-hydroxysphinganine [N-(2,3-dihydroxyhexacosanoyl)-(4R)-hydroxysphinganine]: CHEBI:60384; formula C44H89NO6, charge 0; SMILES CCCCCCCCCCCCCCCCCCCCCCC[C@@H](O)[C@H](O)C(=O)N[C@@H](CO)[C@H](O)[C@H](O)CCCCCCCCCCCCCC
- H2O [water]: CHEBI:15377; formula H2O, charge 0; SMILES O
- 2 x Fe(III)-[cytochrome b5]: GENERIC:10439; reactive part Fe(3+) (CHEBI:29034)
- N-(2-hydroxyhexacosanyl)-(4R)-hydroxysphinganine [N-(2-hydroxyhexacosanyl)-(4R)-phytosphingosine]: CHEBI:52374; formula C44H89NO5, charge 0; SMILES CCCCCCCCCCCCCCCCCCCCCCCCC(O)C(=O)N[C@@H](CO)[C@H](O)[C@H](O)CCCCCCCCCCCCCC
- O2 [dioxygen]: CHEBI:15379; formula O2, charge 0; SMILES O=O
- 2 x Fe(II)-[cytochrome b5]: GENERIC:10438; reactive part Fe(2+) (CHEBI:29033)
- 2 x H(+) [hydron]: CHEBI:15378; formula H, charge 1; SMILES [H+]
Reaction SMILES (left to right): CCCCCCCCCCCCCCCCCCCCCCC[C@@H](O)[C@H](O)C(=O)N[C@@H](CO)[C@H](O)[C@H](O)CCCCCCCCCCCCCC.[Fe+3].[Fe+3].[H]O[H]>>CCCCCCCCCCCCCCCCCCCCCCCCC(O)C(=O)N[C@@H](CO)[C@H](O)[C@H](O)CCCCCCCCCCCCCC.[Fe+2].[Fe+2].O=O.[H+].[H+]
Status: approved, chemically balanced.

Literature: PMID:16652392
